Scheme of the Leloir pathway
Identification of N-Acetylhexosamine 1-Kinase in the Complete Lacto-N-Biose I/Galacto-N-Biose Metabolic Pathway in Bifidobacterium longum . Mamoru Nishimoto, et al. Appl Environ Microbiol. 2007 Oct;73(20):6444-6449. PMC2075035, F2

Text mining of the figure suggests these Homo sapiens genes: GALM, GALT, GLC1P, GALE
